Refactored biosynthetic pathway of 3Beta-O-Glc-DM in the engineered yeast
Engineering a yeast cell factory for high-level production of unnatural ginsenoside 3β-O-Glc-DM. Xiao-Yan Sun, et al. Microb Cell Fact. 2026;25(NA). PMC13037088, F1

Refactored biosynthetic pathway of 3β-O-Glc-DM in the engineered yeast. Black arrows indicate the intrinsic S. cerevisiae pathway. Multiple-step reactions are shown with double arrows; up-regulated reactions are shown with bold black arrows; and down-regulated reactions are shown with dashed arrows. Green arrows represent the reactions in this study. Black-colored genes are from S. cerevisiae; purple-colored genes are from P. ginseng. HMG-CoA, 3-hydroxy-3-methylglutaryl-CoA; IPP, isopentenyl pyrophosphate; DMAPP, dimethylallyl pyrophosphate; GPP, geranyl diphosphate; FPP, farnesyl diphosphate; AACT, acetyl-CoA C-acetyltransferase; HMGS, 3-hydroxy-3-methylglutaryl-CoA synthase; tHMG1, truncated 3-hydroxy-3-methylglutaryl-CoA reductase; IDI1, isopentenyl diphosphate isomerase; ERG20, farnesyl diphosphate synthase; ERG9, squalene synthase; ERG1, squalene epoxidase; ERG7, lanosterol synthase; DS, dammarenediol-II synthase
